Biosynthesis of hypothemycin in Hypomyces subiculosus

Organism: Hypomyces subiculosus (NCBI taxon 193393)
Biosynthetic class: PKS
Locus: EU520418.1
Annotation: completeness unknown, quality questionable.

Compounds
- hypothemycin: C19H22O8, 378.1315 Da; SMILES CC1C/C=C\C(=O)C2C(O2)CC([C@H](C3=CC(=CC(=C3C(=O)O1)O)OC)O)O; database ids pubchem:6474405

Genes, in cluster order
- Hpm1 (ACD39760.1; 502 aa, - strand): cytochrome P450. predicted role: biosynthetic, additional; domains p450
- hpm2 (ACD39761.1; 212 aa, + strand): glutathione-S-transferase. predicted role: biosynthetic, additional; domains GST_N_3, GST_C
- hpm3 (ACD39762.1; 2049 aa, - strand): non-reducing polyketide synthase. predicted role: biosynthetic; domain order SAT - PKS_KS(Iterative-KS) - PKS_AT - PT - ACP
- hpm4 (ACD39763.1; 534 aa, + strand): hypothetical protein
- hpm5 (ACD39764.1; 398 aa, + strand): O-methyltransferase. predicted role: biosynthetic, additional
- hpm6 (ACD39765.1; 564 aa, + strand): major facilitator superfamily transporter. predicted role: transport
- hpm7 (ACD39766.1; 602 aa, + strand): flavin-dependent monooxygenase. predicted role: biosynthetic, additional; domains Pyr_redox_2
- hpm8 (ACD39767.1; 2349 aa, + strand): reducing polyketide synthase. predicted role: biosynthetic; domain order PKS_KS(Iterative-KS) - PKS_AT - PKS_DH - PKS_ER - PKS_KR - PKS_PP
- hpm9 (ACD39768.1; 628 aa, + strand): alcohol oxidase. predicted role: biosynthetic, additional
- ACD39769.1 (308 aa, - strand): oxidoreductase

References: PMID 18567690